Pathway: tricarboxylic acid cycle
Organism: Oceanobacillus iheyensis (strain DSM 14371 / CIP 107618 / JCM 11309 / KCTC 3954 / HTE831)

Class: Carbohydrate metabolism

Sub-pathway: (S)-malate from fumarate
Step 1 of 1: Fumarate hydratase class II, gene fumC (OB1132), UniProt Q8CUH5, EC 4.2.1.2
  (S)-malate = fumarate + H2O [RHEA:12460]
  Location: Cytoplasm
  Function: Involved in the TCA cycle. Catalyzes the stereospecific interconversion of fumarate to L-malate.
  Evidence for the pathway: by sequence model

Sub-pathway: oxaloacetate from (S)-malate (quinone route)
Step 1 of 1: Probable malate:quinone oxidoreductase, gene mqo (OB0946), UniProt Q8CV11, EC 1.1.5.4
  (S)-malate + a quinone = a quinol + oxaloacetate [RHEA:46012]
  Cofactors: FAD
  Evidence for the pathway: by sequence model
